SynGO synapse annotation of Lrrc4
GO-CAM causal activity model. Organism: Mus musculus.
Rationale: LRRC4 KO mice showed impaired post-tetanic potentiation (PTP) in hippocampus TA-CA1 pathway.. Experimental description: Materials and Methods Electrophysiology. Mice were deeply anesthetized with halothane (Takeda) and killed by decapitation.
Gene products: Lrrc4

Annotated activities:
1. activity of Lrrc4 [PMID 25411505]
   part of: modulation of chemical synaptic transmission (occurs in glutamatergic synapse (part of hippocampal formation)) [PMID 25411505]